MNXR137844: 6-hydroxynicotinate,hydrogen-donor:oxygen oxidoreductase (3-hydroxylating, decarboxylating)

Reaction: AH2 (MNXM1102421) + O2 (MNXM735438) + 6-hydroxynicotinate (MNXM773) = CO2 (MNXM13) + A (MNXM35) + 2,5-dihydroxypyridine (MNXM888) + H2O (WATER)
Not balanced or not checked.
Compounds:
- AH2 (MNXM1102421; seedM:cpd11610)
- O2 (MNXM735438; chebi:15379), O2, charge 0, SMILES O=O
- 6-hydroxynicotinate (MNXM773; chebi:57664), C6H4NO3, charge -1, SMILES O=C([O-])C1=CC=C(O)N=C1
- CO2 (MNXM13; chebi:16526), CO2, charge 0, SMILES O=C=O
- A (MNXM35; chebi:13193), H4*, charge 0, SMILES [H][*]([H])([H])[H]
- 2,5-dihydroxypyridine (MNXM888; chebi:16364), C5H5NO2, charge 0, SMILES OC1=CC=C(O)N=C1
- H2O (WATER; mnx:WATER), H2O, charge 0, SMILES [H]O[H]
EC numbers: 1.14.99.-

The same reaction in each source database:
- ModelSEED rxn14006 (6-hydroxynicotinate,hydrogen-donor:oxygen oxidoreductase (3-hydroxylating, decarboxylating); 6-hydroxynicotinate,hydrogen-donor:oxygen oxidoreductase(3-hydroxylating, decarboxylating); R00047): O2 + 6-Hydroxynicotinate + AH2 = H2O + CO2 + 2,5-Dihydroxypyridine + A
